Reaction: (1R,2S)-1-hydroxybutane-1,2,4-tricarboxylate:NAD+ oxidoreductase (decarboxylating)
KEGG reaction R01934
Also called: homoisocitrate:NAD+ oxidoreductase (decarboxylating)

Equation:
Homoisocitrate + NAD+ <=> 2-Oxoadipate + CO2 + NADH + H+

Compounds:
  NAD+ (C00003, C21H28N7O14P2)
  NADH (C00004, C21H29N7O14P2)
  CO2 (C00011, CO2)
  H+ (C00080, H)
  2-Oxoadipate (C00322, C6H8O5)
  Homoisocitrate (C05662, C7H10O7)

Substrate-product pairs:
  NAD+ / NADH (RC00001)
  2-Oxoadipate / Homoisocitrate (RC00114)

Pathways:
  Lysine biosynthesis (map00300)
  Metabolic pathways (map01100)
  Biosynthesis of secondary metabolites (map01110)
  Microbial metabolism in diverse environments (map01120)
  2-Oxocarboxylic acid metabolism (map01210)
  Biosynthesis of amino acids (map01230)
  Biosynthesis of cofactors (map01240)

Modules:
  Lysine biosynthesis, AAA pathway, 2-oxoglutarate => 2-aminoadipate => lysine (M00030)
  Lysine biosynthesis, 2-oxoglutarate => 2-oxoadipate (M00433)
  2-Oxocarboxylic acid chain extension, 2-oxoglutarate => 2-oxoadipate => 2-oxopimelate => 2-oxosuberate (M00608)

Enzymes:
  isocitrate---homoisocitrate dehydrogenase (EC 1.1.1.286)
  homoisocitrate dehydrogenase (EC 1.1.1.87)

Orthologs:
  homoisocitrate dehydrogenase (LYS12, K05824): budding yeast LYS12
  methanogen homoisocitrate dehydrogenase (aksF, K10978)
  isocitrate--homoisocitrate dehydrogenase (HICDH, K17753)

Comment:
  two-step reaction (see R04862+R01936), reversible

Cross-references:
  RHEA: 11903

References:
  Rowley B and Tucci AF. Homoisocitric dehydrogenase from yeast. Arch Biochem Biophys 141:499-510 (1970) PMID:4395693
  Chilina K et al. Synthesis and absolute configuration of the isomers of homoisocitric acid (1-hydroxy-1,2,4-butanetricarboxylic acid) and the stereochemistry of lysine biosynthesis. Biochemistry 8:2846-55 (1969) PMID:5808337
